Adipogenesis
Organism: Pan troglodytes. WikiPathways WP869.
This pathway was inferred from Homo sapiens pathway WP236(r28133)] with a 82% conversion rate.
Classified as: signaling pathway pertinent to development

The different classess of factors involved in adipogenesis are shown. Adipogenesis is the process by which fat cells differentiate from predadipocytes to adipocytes (fat cells). Adipose tissue, composed of white and brown adipose tissue, is composed of adipocytes. This pathway is primarily studied to understand factors that contribute to obesity and diabetes. Transcriptional and hormonal regulators of adipocyte formation are indicated.


Also drawn, without a connecting line: DLK1; INS; CEBPA; MEF2A; GTF3A; GATA2; IGF1; CEBPB; MEF2B (BORCS8); FAS; GATA3; NR3C1; CEBPD; MEF2C; SLC2A4; GATA4; GH1; PPARA; MEF2D; PLIN (PLIN1); WNT1; TGFB1; PPARG; SREBF1; LPL; WNT5B; PRLR; PPARD; MBNL1; PPARGC1A; WNT10B; RXRA; NCOA1; UCP1; NDN; RXRG; NR2F1; LIPE; RARA; RORA; NR1H3; NRIP1; CREB1; NCOR1; NCOR2; LEP; IRS1; ADIPOQ; IRS2; IL6; IRS3L; TNF; IRS4; BMP1; FOXO1; CNTFR; E2F1; STAT1; LIF; RETN; BMP2; FOXC2; LIFR; E2F4; STAT2; MIF; CFD; BMP3; IL6ST; RBL1; STAT3; MIXL1; ADFP (PLIN2); GDF10; OSM; RBL2; STAT5A; CDKN1A (CCND1); PNPLA3; SOCS1; BMP4; CTNNB1; RB1; STAT5B; SERPINE1; AGT; SOCS3; SMAD3; STAT6; PTGIS; NAMPT; TRIB3; KLF5; ASIP; DVL1; HIF1A; SCD; SPOCK1; KLF6; DDIT3; HNF1A; CUGBP1; SP1; BSCL2; KLF7; NCOA2; FRZB; TWIST1; GADD45A; LMNA; KLF15; FZD1; AHR; LOC450614 (CYP26A1); SFRP4; GADD45B; AGPAT2; CISD1; LOC738157 (CYP26B1); HMGA1; ZMPSTE24; EGR2; WWTR1; PCK1; ID3; LPIN1; EBF1; PCK2; LPIN2; EPAS1; LPIN3

Members (129): IGF1, PTGIS, PPARD, CREB1, MIXL1, GH1, ID3, WNT10B, STAT5A, STAT5B, DLK1, NR3C1, DDIT3, LIF, CEBPB, CYP26A1, CYP26B1, RXRA, RARA, NR1H3, LPL, SREBF1, FAS, RBL1, GATA3, GATA2, PPARG, MEF2A, BORCS8, MEF2C, MEF2D, ASIP, TNF, MIF, TGFB1, SERPINE1, SLC2A4, SCD, TWIST1, LEP, RETN, CFD, GTF3A, RB1, RBL2, ADIPOQ, PLIN2, AGT, CCND1, E2F1, SP1, HMGA1, PLIN1, IL6, GADD45A, GADD45B, CEBPD, BMP1, BMP2, BMP3, BMP4, NDN, FOXO1, KLF5, FOXC2, PPARGC1A, NCOA1, NCOA2, PPARA, STAT3, STAT2, STAT1, STAT6, SOCS1, SOCS3, CNTFR, LIFR, IL6ST, MBNL1, OSM, CTNNB1, UCP1, WNT5B, WNT1, SMAD3, FZD1, DVL1, HNF1A, RXRG, FRZB, INS, NAMPT, SPOCK1, TRIB3, GATA4, NR2F1, NRIP1, RORA, PRLR, PNPLA3, HIF1A, KLF6, KLF7, SFRP4, NCOR1, NCOR2, KLF15, EGR2, EBF1, EPAS1, AHR, CISD1, WWTR1, GDF10, IRS1, IRS4, BSCL2, LMNA, AGPAT2, ZMPSTE24, LPIN1, LPIN2, LIPE, PCK1, PCK2, CEBPA, IRS2, LPIN3, E2F4

Diagram labels: Preadipocyte; Differentiated adipocyte; Fully Differentiated Adipocyte Markers; Inhibitors of Preadipocyte to Adipocyte Transition; Growth Factors/Hormones; Transcription Factors/Modulators; Insulin Action Genes; Adipocyte Secretory Products; Miscellaneous; Possible Lipodystrophy Genes
References:
- Rosen ED et al. (2000) Molecular regulation of adipogenesis. Annu Rev Cell Dev Biol. PMID 11031233